Automatic matches of the figure's words to Homo sapiens gene names (unchecked): CHI3L1, TNFRSF12A, ALB, BCL2, PTK2, INS, GSN, MMP9, VEGFA

Caption: Hypoxia driven interaction network that links CHI3L1 and TNFRSF12A to thyroid cancer. (A) The network generated in Pathway Studio environment (www.pathwaystudio.com). Each relation (edge) in the figure has one or more supporting references. (B) Network containing only protein-protein interactions validated by 14 thyroid cancer expression datasets.
Paper: Aging-associated genes TNFRSF12A and CHI3L1 contribute to thyroid cancer: An evidence for the involvement of hypoxia as a driver. Meng Lian, et al. Oncol Lett. 2020 Jun;19(6):3634-3642. PMC7204633, F2
Pathway figure: Hypoxia driven interaction network that links CHI3L1 and TNFRSF12A to thyroid cancer
